PLCD1 (Homo sapiens): relations recorded in Recon X
These relations were computed from reaction records, so a cited paper may support only one of the underlying steps.

PLCD1 catalyses a step that follows the step catalysed by CDIPT [PMID 1644792, 2167438, 2425833, 7607669, 7612006, 7633416 and 17 more]; INPP5B [PMID 1644792, 2167438, 7607669, 7612006, 7633416, 7721860 and 20 more]; INPP5E [PMID 1644792, 2167438, 7607669, 7612006, 7633416, 7721860 and 20 more]; OCRL [PMID 1644792, 2167438, 7607669, 7612006, 7633416, 7721860 and 20 more]; PI4K2A [PMID 164238, 1644792, 2167438, 7607669, 7612006, 7633416 and 22 more]; PI4KB [PMID 164238, 1644792, 2167438, 7607669, 7612006, 7633416 and 22 more]; PIP4K2A [PMID 164238, 1333955, 1644792, 2167438, 2538472, 2550068 and 39 more]; PIP4K2B [PMID 164238, 1333955, 1644792, 2167438, 2550068, 2841328 and 38 more]; PIP4K2C [PMID 164238, 1333955, 1644792, 2167438, 2550068, 2841328 and 38 more]; PIP5K1A [PMID 164238, 1333955, 1644792, 2167438, 2170402, 2550068 and 48 more]; PIP5K1B [PMID 164238, 1333955, 1644792, 2167438, 2550068, 2841328 and 48 more]; PIP5K1C [PMID 164238, 1333955, 1644792, 2167438, 2550068, 2841328 and 48 more]; PLD2 [PMID 1644792, 2167438, 3135804, 7607669, 7612006, 7633416 and 17 more]; SYNJ1 [PMID 1644792, 2167438, 7607669, 7612006, 7633416, 7721860 and 20 more]; SYNJ2 [PMID 1644792, 2167438, 7607669, 7612006, 7633416, 7721860 and 20 more].
PLCD1 catalyses a step that precedes the step catalysed by CEPT1 [PMID 1644792, 2167438, 7607669, 7612006, 7633416, 7789993 and 18 more]; CHPT1 [PMID 1644792, 2167438, 7607669, 7612006, 7633416, 7789993 and 16 more]; DGAT1 [PMID 1644792, 2167438, 7607669, 7612006, 7633416, 7789993 and 18 more]; DGAT2 [PMID 1644792, 2167438, 7607669, 7612006, 7633416, 7789993 and 18 more]; DGKA [PMID 1333955, 1644792, 2167438, 2175712, 2550068, 2841328 and 33 more]; DGKB [PMID 1333955, 1644792, 2167438, 2175712, 2550068, 2841328 and 33 more]; DGKD [PMID 1333955, 1644792, 2167438, 2175712, 2550068, 2841328 and 33 more]; DGKG [PMID 1333955, 1644792, 2167438, 2175712, 2550068, 2841328 and 33 more]; DGKH [PMID 1333955, 1644792, 2167438, 2175712, 2550068, 2841328 and 33 more]; DGKI [PMID 1333955, 1644792, 2167438, 2175712, 2550068, 2841328 and 33 more]; DGKQ [PMID 1333955, 1644792, 2167438, 2175712, 2550068, 2841328 and 33 more]; DGKZ [PMID 1333955, 1644792, 2167438, 2175712, 2550068, 2841328 and 33 more]; IMPA1 [PMID 1377913, 1644792, 2167438, 2906139, 7607669, 7612006 and 19 more]; IMPA2 [PMID 1377913, 1644792, 2167438, 2906139, 7607669, 7612006 and 19 more]; INPP1 [PMID 1644792, 2167438, 2906139, 7607669, 7612006, 7633416 and 18 more]; INPP5A [PMID 1333955, 1644792, 1718960, 2167438, 2550068, 2841328 and 45 more]; INPP5B [PMID 1333955, 1644792, 1718960, 2167438, 2550068, 2841328 and 44 more]; INPP5D [PMID 1644792, 2167438, 2906139, 7607669, 7612006, 7633416 and 27 more]; INPP5E [PMID 1644792, 2167438, 2906139, 7607669, 7612006, 7633416 and 27 more]; INPPL1 [PMID 1644792, 2167438, 2906139, 7607669, 7612006, 7633416 and 28 more]; ITPKA [PMID 1333955, 1644792, 1654894, 2167438, 2550068, 2841328 and 34 more]; ITPKC [PMID 1333955, 1644792, 1654894, 2167438, 2550068, 2841328 and 33 more]; LPL [PMID 1644792, 1969408, 2167438, 7607669, 7612006, 7633416 and 17 more]; SELENOI [PMID 1644792, 2167438, 7607669, 7612006, 7633416, 7789993 and 18 more]; SYNJ1 [PMID 1333955, 1644792, 1718960, 2167438, 2550068, 2841328 and 45 more].
PLCD1 controls consumption of 1-phosphatidyl-1D-myo-inositol 4,5-bisphosphate [PMID 1644792, 2167438, 7607669, 7612006, 7633416, 7789993 and 17 more]; 1-phosphatidyl-1D-myo-inositol 4-phosphate(3-) [PMID 1644792, 2167438, 7607669, 7612006, 7633416, 7789993 and 16 more]; 1-phosphatidyl-1D-myo-inositol(1-) [PMID 1644792, 2167438, 7607669, 7612006, 7633416, 7789993 and 16 more].
PLCD1 controls production of 1D-myo-inositol 1,4,5-trisphosphate(6-) [PMID 1333955, 1644792, 2167438, 2550068, 2841328, 7607669 and 29 more]; 1D-myo-inositol 1,4-bisphosphate(4-) [PMID 1644792, 2167438, 7607669, 7612006, 7633416, 7789993 and 16 more]; 1D-myo-inositol 1-phosphate(2-) [PMID 1644792, 2167438, 7607669, 7612006, 7633416, 7789993 and 16 more]; diglyceride [PMID 1644792, 2167438, 7607669, 7612006, 7633416, 7789993 and 16 more].